LRRC8C (Homo sapiens): relations recorded in Comparative Toxicogenomics Database
Gene-to-gene relations here were derived automatically, often by joining two papers through a shared chemical. They need not mean that one gene acts on the other.

LRRC8C has its expression controlled by NOG [PMID 27188386]; TGFB1 [PMID 30165855].
LRRC8C is affected by 17beta-estradiol [PMID 20660070, 30165855]; 2-palmitoylglycerol [PMID 37199045]; S-(1,2-dichlorovinyl)-L-cysteine [PMID 35811015]; Vincristine [PMID 23649840]; Zinc deficiency [PMID 18593933]; acrylamide [PMID 32763439]; aflatoxin B1 [PMID 27153756, 30157460]; all-trans-retinoic acid [PMID 33167477]; aristolochic acid A [PMID 33212167]; benzo[a]pyrene [PMID 27901495, 30157460]; benzo[e]pyrene [PMID 30157460]; bis(2-chloroethyl) sulfide [PMID 19845377]; bisphenol A [PMID 29275510, 33243503]; cadmium atom [PMID 24376830]; cisplatin [PMID 27392435, 27594783]; cobalt dichloride [PMID 19320972]; copper(II) sulfate [PMID 19549813]; crocidolite asbestos [PMID 18687144]; dorsomorphin [PMID 27188386]; doxorubicin [PMID 29803840]; entinostat [PMID 26272509, 27188386]; ethyl methanesulfonate [PMID 23649840]; formaldehyde [PMID 23649840]; lipopolysaccharide [PMID 35811015]; methapyrilene [PMID 30157460].
LRRC8C is affected by methyl methanesulfonate [PMID 23649840]; methylmercury chloride [PMID 28001369]; nickel atom [PMID 24768652, 25583101]; phenobarbital [PMID 19084549]; phenylmercury acetate [PMID 26272509, 27188386]; progesterone [PMID 20660070]; sunitinib [PMID 31533062]; temozolomide [PMID 31758290]; thapsigargin [PMID 22378314]; trichostatin A [PMID 24935251, 26272509, 27188386]; triclosan [PMID 30510588]; tunicamycin [PMID 22378314]; valproic acid [PMID 23179753, 24935251, 25979313, 29154799].